Organism: Homo sapiens

## Reactions catalysed
Adenosine triphosphate + Water => Adenosine diphosphate + Phosphate

## Transport
3 Sodium: Cytosol => Extracellular Space; 2 Potassium: Cytosol <= Extracellular Space
Potassium: Intestine, Epithelial Cell <= Blood Vessel; Sodium: Intestine, Epithelial Cell => Blood Vessel; Adenosine triphosphate: Intestine, Epithelial Cell => Blood Vessel; transporter in Intestine, Epithelial Cell
Adenosine triphosphate [Neuron, Cytoplasm] + Water [Neuron, Cytoplasm] + 3 Sodium [Neuron, Cytoplasm] + 2 Potassium [Neuron, Extracellular Space] => Adenosine diphosphate [Neuron, Cytoplasm] + Phosphate [Neuron, Cytoplasm] + 3 Sodium [Neuron, Extracellular Space] + 2 Potassium [Neuron, Cytoplasm]; enzyme in Neuron, Cell Membrane
3 Sodium [Intestine, Epithelial Cell] + Adenosine triphosphate [Intestine, Epithelial Cell] + 2 Potassium [Blood Vessel] + Water [Intestine, Epithelial Cell] => 3 Sodium [Blood Vessel] + Adenosine diphosphate [Intestine, Epithelial Cell] + Phosphate [Intestine, Epithelial Cell] + 2 Potassium [Intestine, Epithelial Cell]; enzyme in Intestine, Epithelial Cell, Cell Membrane
Sodium [Intestine, Epithelial Cell] + Potassium [Blood Vessel] + Water [Intestine, Epithelial Cell] + Adenosine triphosphate [Intestine, Epithelial Cell] => Sodium [Blood Vessel] + Potassium [Intestine, Epithelial Cell] + Adenosine diphosphate [Intestine, Epithelial Cell] + Phosphate [Intestine, Epithelial Cell]; enzyme in Intestine, Epithelial Cell, Cell Membrane

## Subunits
Sodium/potassium-transporting ATPase subunit alpha-1 (ATP1A1, UniProt P05023), EC 3.6.3.9. This is the catalytic component of the active enzyme, which catalyzes the hydrolysis of ATP coupled with the exchange of sodium and potassium ions across the plasma membrane. This action creates the electrochemical gradient of sodium and potassium ions, providing the energy for active transport of various nutrients.
Sodium/potassium-transporting ATPase subunit alpha-2 (ATP1A2, UniProt P50993), EC 3.6.3.9. This is the catalytic component of the active enzyme, which catalyzes the hydrolysis of ATP coupled with the exchange of sodium and potassium ions across the plasma membrane. This action creates the electrochemical gradient of sodium and potassium, providing the energy for active transport of various nutrients.
Sodium/potassium-transporting ATPase subunit alpha-3 (ATP1A3, UniProt P13637), EC 3.6.3.9. This is the catalytic component of the active enzyme, which catalyzes the hydrolysis of ATP coupled with the exchange of sodium and potassium ions across the plasma membrane. This action creates the electrochemical gradient of sodium and potassium ions, providing the energy for active transport of various nutrients.
Sodium/potassium-transporting ATPase subunit alpha-4 (ATP1A4, UniProt Q13733), EC 3.6.3.9. This is the catalytic component of the active enzyme, which catalyzes the hydrolysis of ATP coupled with the exchange of sodium and potassium ions across the plasma membrane. This action creates the electrochemical gradient of sodium and potassium ions, providing the energy for active transport of various nutrients. Plays a role in sperm motility.
Sodium/potassium-transporting ATPase subunit beta-1 (ATP1B1, UniProt P05026). This is the non-catalytic component of the active enzyme, which catalyzes the hydrolysis of ATP coupled with the exchange of Na(+) and K(+) ions across the plasma membrane. The beta subunit regulates, through assembly of alpha/beta heterodimers, the number of sodium pumps transported to the plasma membrane
Sodium/potassium-transporting ATPase subunit beta-2 (ATP1B2, UniProt P14415). This is the non-catalytic component of the active enzyme, which catalyzes the hydrolysis of ATP coupled with the exchange of Na(+) and K(+) ions across the plasma membrane. The exact function of the beta-2 subunit is not known
Sodium/potassium-transporting ATPase subunit beta-3 (ATP1B3, UniProt P54709). This is the non-catalytic component of the active enzyme, which catalyzes the hydrolysis of ATP coupled with the exchange of Na(+) and K(+) ions across the plasma membrane. The exact function of the beta-3 subunit is not known
ATPase, (Na+)/K+ transporting, beta 4 polypeptide (UniProt B7ZKV8)
Sodium/potassium-transporting ATPase subunit gamma (FXYD2, UniProt P54710). May be involved in forming the receptor site for cardiac glycoside binding or may modulate the transport function of the sodium ATPase

Enzyme or complex: Sodium/potassium ATPase